One subsystem of Ecoli-GEM, a genome-scale metabolic model of Escherichia coli str. K-12 substr. MG1655: 1 reaction and 1 gene.

1. Glutamyl-tRNA synthetase, EC 6.1.1.17, 6.1.1.24
   ATP + L-Glutamate + TRNA (Glu) -> AMP + L-Glutamyl-tRNA(Glu) + Diphosphate  (cytosol)
   Genes: gltX [b2400]

Subsystem: tRNA Charging